Reaction: Taurine + Deoxycholoyl-CoA <-> Coenzyme A + Deoxycholoyltaurine (SABIO-RK)
MetaNetX Reaction: MNXR130785

Rattus norvegicus: bile acid-CoA:amino acid N-acyltransferase (EC 2.3.1.65).
  Deoxycholoyl-CoA + Taurine => Deoxycholoyltaurine + Coenzyme A; rate law Michaelis-Menten; pH 7.2, 30 °C; concentration(Taurine) 0.02 M, Vmax 5.167e-05 mol s^-1 g^-1, concentration(Deoxycholoyl-CoA) 1e-05 to 0.0001 M, Km(Deoxycholoyl-CoA) 1.3e-05 M
  Deoxycholoyl-CoA + Taurine => Coenzyme A + Deoxycholoyltaurine; rate law Michaelis-Menten; pH 7.2, 30 °C; Vmax 4.033e-05 mol s^-1 g^-1, concentration(Taurine) 0 to 0.02 M, Km(Taurine) 0.0008 M, concentration(Deoxycholoyl-CoA) 5e-05 M